A compound

Properties:
- Formula: C22H18O13
- Exact mass: 490.0747
- Mol weight: 490.37

Reactions:
- Carminate + Oxygen <=> this compound + Hydrogen peroxide (R13033, EC 1.1.3.50)
- this compound <=> 1,5-Anhydro-D-erythro-hex-1-en-3-ulose + Kermesate (R13184, EC 4.1.99.28)

This compound is 3'-Dehydrocarminate.
KEGG compound C22530
Also called: 7-[(2S,3S,5R,6R)-3,5-Dihydroxy-6-(hydroxymethyl)-4-oxooxan-2-yl]-3,5,6,8-tetrahydroxy-1-methyl-9,10-dioxoanthracene-2-carboxylic acid; 3'-Keto-carminic acid

Cross-references:
- PubChem: 497619889
